Reaction: hydrogencarbonate [side 1] + 2,4-dinitrophenyl-S-glutathione [side 1] + acetylcholine [side 2] = hydrogencarbonate [side 2] + 2,4-dinitrophenyl-S-glutathione [side 2] + acetylcholine [side 1]
Mass and charge balanced. Transport between compartments.
Compounds:
- hydrogencarbonate (MNXM1094693; chebi:17544), CHO3, charge -1, SMILES [H]OC(=O)[O-]
- 2,4-dinitrophenyl-S-glutathione (MNXM1101886; chebi:133977), C16H18N5O10S, charge -1, SMILES [NH3+][C@@H](CCC(=O)N[C@@H](CSC1=C([N+](=O)[O-])C=C([N+](=O)[O-])C=C1)C(=O)NCC(=O)[O-])C(=O)[O-]
- acetylcholine (MNXM793; chebi:15355), C7H16NO2, charge 1, SMILES CC(=O)OCC[N+](C)(C)C

The same reaction in each source database:
- BiGG: Bicarbonate [cytosol] + Acetylcholine [extracellular] + S-glutathionyl-2-4-dinitrobenzene [cytosol] = Bicarbonate [extracellular] + Acetylcholine [cytosol] + S-glutathionyl-2-4-dinitrobenzene [extracellular]
- VMH: Bicarbonate [extracellular] + acetylcholine [cytosol] + 1-(S-Glutathionyl)-2,4-Dinitrobenzene [extracellular] => Bicarbonate [cytosol] + acetylcholine [extracellular] + 1-(S-Glutathionyl)-2,4-Dinitrobenzene [cytosol]

Names: Resistance-Nodulation-Cell Division (RND)
EC numbers: 2.A.60.1.14
Source identifiers: BiGG r2492, VMH r2492
MetaNetX MNXR106307
